UbI activity‐based probes
From Covalent Traps to Fluorescent Beacons: The Expanding Arsenal of Chemical Probes for Studying Ubiquitin and Ubiquitin‐Like Proteins. Saibal Chanda, et al. Angew Chem Int Ed Engl. 2026 Feb 11;65(13). PMC13007588, F9

UbI activity‐based probes. Activity‐based probes for different UbIs to target the ULPs of the respective pathways

Possible Homo sapiens genes, matched automatically to the figure's text: ISG15, UFM1, NEDD8
